Reaction: (24S)-hydroxycholesterol (MNXM1103818) + NADP(+) (MNXM5) + H2O (WATER) = H(+) (MNXM1) + Cholesterol (MNXM726123) + O2 (MNXM735438) + NADPH (MNXM738702)
Mass and charge balanced.
Compounds:
- (24S)-hydroxycholesterol (MNXM1103818; chebi:34310), C27H46O2, charge 0, SMILES CC(C)[C@@H](O)CC[C@@H](C)[C@H]1CC[C@H]2[C@@H]3CC=C4C[C@@H](O)CC[C@]4(C)[C@H]3CC[C@]12C
- NADP(+) (MNXM5; chebi:58349), C21H25N7O17P3, charge -3, SMILES NC(=O)C1=CC=C[N+]([C@@H]2O[C@H](COP(=O)([O-])OP(=O)([O-])OC[C@H]3O[C@@H](N4C=NC5=C4N=CN=C5N)[C@H](OP(=O)([O-])[O-])[C@@H]3O)[C@@H](O)[C@H]2O)=C1
- H2O (WATER; mnx:WATER), H2O, charge 0, SMILES [H]O[H]
- H(+) (MNXM1; mnx:PROTON), H, charge 1, SMILES [H+]
- Cholesterol (MNXM726123; sabiorkM:1964), C27H46O, charge 0, SMILES CC(C)CCC[C@@H](C)[C@H]1CC[C@H]2[C@@H]3CC=C4C[C@@H](O)CC[C@]4(C)[C@H]3CC[C@]12C
- O2 (MNXM735438; chebi:15379), O2, charge 0, SMILES O=O
- NADPH (MNXM738702; chebi:57783), C21H26N7O17P3, charge -4, SMILES NC(=O)C1=CN([C@@H]2O[C@H](COP(=O)([O-])OP(=O)([O-])OC[C@H]3O[C@@H](N4C=NC5=C4N=CN=C5N)[C@H](OP(=O)([O-])[O-])[C@@H]3O)[C@@H](O)[C@H]2O)C=CC1

The same reaction in each source database:
- SABIO-RK: H+ + NADPH + O2 + Cholesterol = H2O + NADP+ + 24(S)-Hydroxycholesterol

Names: cholesterol 24-hydroxylase
EC numbers: 1.14.14.25 (cholesterol 24-hydroxylase)
Source identifiers: SABIO-RK 13204
MetaNetX MNXR145869
